Operon: asnA
Organism: Escherichia coli K-12 MG1655
Source: RegulonDB 14.5
Location: 3927155-3928147, forward strand
Promoter sequences: the transcription start is the capital letter

Genes in order:
1. asnA (b3744): asparagine synthetase A

Transcription units:
- asnA, from promoter asnAp (sigma70), start -26 from asnA, sequence gagttaggctttttattgaatgattattgcatgtgtgtcggtttttgttgcttaatcataAgcaacaggacgcaggagtat; activated by AsnC; repressed by GcvB. Weak evidence, PMID 11814655, 2864330.
